Reaction: N-hydroxy-2-acetamidofluorene + H(+) + NADPH = 2-acetamidofluorene + NADP(+) + H2O
Mass and charge balanced.
Compounds:
- N-hydroxy-2-acetamidofluorene (MNXM1437; chebi:17931), C15H13NO2, charge 0, SMILES CC(=O)N(O)C1=CC=C2C(=C1)CC1=C2C=CC=C1
- H(+) (MNXM1; mnx:PROTON), H, charge 1, SMILES [H+]
- NADPH (MNXM738702; chebi:57783), C21H26N7O17P3, charge -4, SMILES NC(=O)C1=CN([C@@H]2O[C@H](COP(=O)([O-])OP(=O)([O-])OC[C@H]3O[C@@H](N4C=NC5=C4N=CN=C5N)[C@H](OP(=O)([O-])[O-])[C@@H]3O)[C@@H](O)[C@H]2O)C=CC1
- 2-acetamidofluorene (MNXM2317; chebi:17356), C15H13NO, charge 0, SMILES CC(=O)NC1=CC2=C(C=C1)C1=C(C=CC=C1)C2
- NADP(+) (MNXM5; chebi:58349), C21H25N7O17P3, charge -3, SMILES NC(=O)C1=CC=C[N+]([C@@H]2O[C@H](COP(=O)([O-])OP(=O)([O-])OC[C@H]3O[C@@H](N4C=NC5=C4N=CN=C5N)[C@H](OP(=O)([O-])[O-])[C@@H]3O)[C@@H](O)[C@H]2O)=C1
- H2O (WATER; mnx:WATER), H2O, charge 0, SMILES [H]O[H]

The same reaction in each source database:
- KEGG: 2-Acetamidofluorene + NADP+ + H2O <=> N-Hydroxy-2-acetamidofluorene + NADPH + H+
- Rhea: 2-acetamidofluorene + NADP(+) + H2O = N-hydroxy-2-acetamidofluorene + NADPH + H(+)
- ModelSEED: H2O + NADP + 2-Acetamidofluorene = NADPH + H+ + N-Hydroxy-2-acetamidofluorene

Names: NADPH:N-hydroxy-2-acetamidofluorene N-oxidoreductase; 2-acetamidofluorene:NAD(P)+ oxidoreductase; N-hydroxy-2-acetamidofluorene reductase; N-hydroxy-2-acetylaminofluorene reductase; NAD(P)H2:N-hydroxy-2-acetamidofluorene N-oxidoreductase; R04047
EC numbers: 1.7.1.12 (N-hydroxy-2-acetamidofluorene reductase)
Source identifiers: KEGG R04047, Rhea 13113, ModelSEED rxn02840
MetaNetX MNXR108618
